Timm17a (MGI:MGI:1343131)
GO-CAM causal activity model. Organism: Mus musculus.

Other statements:
- Timm17a (located in mitochondrion (part of brain)) [high throughput direct assay: PMID 14651853]
- Timm17a (located in mitochondrion (part of liver)) [high throughput direct assay: PMID 14651853]
- Timm17a (located in mitochondrion (part of metanephros)) [high throughput direct assay: PMID 14651853]
- Timm17a (located in mitochondrion) [high throughput direct assay: PMID 18614015]